Organism: Thermococcus onnurineus (strain NA1)

Sub-pathway: (S)-dihydroorotate from bicarbonate
Step 2 of 3: Aspartate carbamoyltransferase catalytic subunit, gene pyrB (TON_1437), UniProt B6YXW4, EC 2.1.3.2
  carbamoyl phosphate + L-aspartate = N-carbamoyl-L-aspartate + phosphate + H(+) [RHEA:20013]
  Evidence for the pathway: by sequence model

Pathway: UMP biosynthesis via de novo pathway (pyrimidine metabolism) in Thermococcus onnurineus (strain NA1).
